OptFlux repository model iTO977: Arabinose Metabolism
Organism: Saccharomyces cerevisiae S288C
1 reaction and 1 gene.

1. D-arabinono-1,4-lactone oxidase (r215)
   O2_O2 + D-arabinono-1,4-lactone_C5H8O5 → hydrogen peroxide_H2O2 + D-erythro-Ascorbate_C5H6O5  (cytoplasm)
   Genes: ALO1 [YML086C]